trichostatin A (part 15 of 20)
Homo sapiens, Comparative Toxicogenomics Database, MeSH C012589

- [NOG protein co-treated with trichostatin A co-treated with dorsomorphin co-treated with 4-(5-benzo(1,3)dioxol-5-yl-4-pyridin-2-yl-1H-imidazol-2-yl)benzamide] results in decreased expression of SOCS5 mRNA (PMID 27188386)
- [NOG protein co-treated with trichostatin A co-treated with dorsomorphin co-treated with 4-(5-benzo(1,3)dioxol-5-yl-4-pyridin-2-yl-1H-imidazol-2-yl)benzamide] results in decreased expression of SOCS6 mRNA (PMID 27188386)
- [NOG protein co-treated with trichostatin A co-treated with dorsomorphin co-treated with 4-(5-benzo(1,3)dioxol-5-yl-4-pyridin-2-yl-1H-imidazol-2-yl)benzamide] results in decreased expression of SORCS2 mRNA (PMID 27188386)
- [NOG protein co-treated with trichostatin A co-treated with dorsomorphin co-treated with 4-(5-benzo(1,3)dioxol-5-yl-4-pyridin-2-yl-1H-imidazol-2-yl)benzamide] results in decreased expression of SORL1 mRNA (PMID 27188386)
- [NOG protein co-treated with trichostatin A co-treated with dorsomorphin co-treated with 4-(5-benzo(1,3)dioxol-5-yl-4-pyridin-2-yl-1H-imidazol-2-yl)benzamide] results in decreased expression of SOX11 mRNA (PMID 27188386)
- [NOG protein co-treated with trichostatin A co-treated with dorsomorphin co-treated with 4-(5-benzo(1,3)dioxol-5-yl-4-pyridin-2-yl-1H-imidazol-2-yl)benzamide] results in decreased expression of SOX1 mRNA (PMID 27188386)
- [NOG protein co-treated with trichostatin A co-treated with dorsomorphin co-treated with 4-(5-benzo(1,3)dioxol-5-yl-4-pyridin-2-yl-1H-imidazol-2-yl)benzamide] results in decreased expression of SOX2 mRNA (PMID 27188386)
- [NOG protein co-treated with trichostatin A co-treated with dorsomorphin co-treated with 4-(5-benzo(1,3)dioxol-5-yl-4-pyridin-2-yl-1H-imidazol-2-yl)benzamide] results in decreased expression of SOX2-OT mRNA (PMID 27188386)
- [NOG protein co-treated with trichostatin A co-treated with dorsomorphin co-treated with 4-(5-benzo(1,3)dioxol-5-yl-4-pyridin-2-yl-1H-imidazol-2-yl)benzamide] results in decreased expression of SOX3 mRNA (PMID 27188386)
- [NOG protein co-treated with trichostatin A co-treated with dorsomorphin co-treated with 4-(5-benzo(1,3)dioxol-5-yl-4-pyridin-2-yl-1H-imidazol-2-yl)benzamide] results in decreased expression of SOX4 mRNA (PMID 27188386)
- [NOG protein co-treated with trichostatin A co-treated with dorsomorphin co-treated with 4-(5-benzo(1,3)dioxol-5-yl-4-pyridin-2-yl-1H-imidazol-2-yl)benzamide] results in decreased expression of SP4 mRNA (PMID 27188386)
- [NOG protein co-treated with trichostatin A co-treated with dorsomorphin co-treated with 4-(5-benzo(1,3)dioxol-5-yl-4-pyridin-2-yl-1H-imidazol-2-yl)benzamide] results in decreased expression of SP8 mRNA (PMID 27188386)
- [NOG protein co-treated with trichostatin A co-treated with dorsomorphin co-treated with 4-(5-benzo(1,3)dioxol-5-yl-4-pyridin-2-yl-1H-imidazol-2-yl)benzamide] results in decreased expression of SPA17 mRNA (PMID 27188386)
- [NOG protein co-treated with trichostatin A co-treated with dorsomorphin co-treated with 4-(5-benzo(1,3)dioxol-5-yl-4-pyridin-2-yl-1H-imidazol-2-yl)benzamide] results in decreased expression of SPAG5 mRNA (PMID 27188386)
- [NOG protein co-treated with trichostatin A co-treated with dorsomorphin co-treated with 4-(5-benzo(1,3)dioxol-5-yl-4-pyridin-2-yl-1H-imidazol-2-yl)benzamide] results in decreased expression of SPAG9 mRNA (PMID 27188386)
- [NOG protein co-treated with trichostatin A co-treated with dorsomorphin co-treated with 4-(5-benzo(1,3)dioxol-5-yl-4-pyridin-2-yl-1H-imidazol-2-yl)benzamide] results in decreased expression of SPAST mRNA (PMID 27188386)
- [NOG protein co-treated with trichostatin A co-treated with dorsomorphin co-treated with 4-(5-benzo(1,3)dioxol-5-yl-4-pyridin-2-yl-1H-imidazol-2-yl)benzamide] results in decreased expression of SPATA7 mRNA (PMID 27188386)
- [NOG protein co-treated with trichostatin A co-treated with dorsomorphin co-treated with 4-(5-benzo(1,3)dioxol-5-yl-4-pyridin-2-yl-1H-imidazol-2-yl)benzamide] results in decreased expression of SPON1 mRNA (PMID 27188386)
- [NOG protein co-treated with trichostatin A co-treated with dorsomorphin co-treated with 4-(5-benzo(1,3)dioxol-5-yl-4-pyridin-2-yl-1H-imidazol-2-yl)benzamide] results in decreased expression of SPOP mRNA (PMID 27188386)
- [NOG protein co-treated with trichostatin A co-treated with dorsomorphin co-treated with 4-(5-benzo(1,3)dioxol-5-yl-4-pyridin-2-yl-1H-imidazol-2-yl)benzamide] results in decreased expression of SPRED1 mRNA (PMID 27188386)
- [NOG protein co-treated with trichostatin A co-treated with dorsomorphin co-treated with 4-(5-benzo(1,3)dioxol-5-yl-4-pyridin-2-yl-1H-imidazol-2-yl)benzamide] results in decreased expression of SPRED2 mRNA (PMID 27188386)
- [NOG protein co-treated with trichostatin A co-treated with dorsomorphin co-treated with 4-(5-benzo(1,3)dioxol-5-yl-4-pyridin-2-yl-1H-imidazol-2-yl)benzamide] results in decreased expression of SPRY1 mRNA (PMID 27188386)
- [NOG protein co-treated with trichostatin A co-treated with dorsomorphin co-treated with 4-(5-benzo(1,3)dioxol-5-yl-4-pyridin-2-yl-1H-imidazol-2-yl)benzamide] results in decreased expression of SREK1IP1 mRNA (PMID 27188386)
- [NOG protein co-treated with trichostatin A co-treated with dorsomorphin co-treated with 4-(5-benzo(1,3)dioxol-5-yl-4-pyridin-2-yl-1H-imidazol-2-yl)benzamide] results in decreased expression of SS18L2 mRNA (PMID 27188386)
- [NOG protein co-treated with trichostatin A co-treated with dorsomorphin co-treated with 4-(5-benzo(1,3)dioxol-5-yl-4-pyridin-2-yl-1H-imidazol-2-yl)benzamide] results in decreased expression of SSBP2 mRNA (PMID 27188386)
- [NOG protein co-treated with trichostatin A co-treated with dorsomorphin co-treated with 4-(5-benzo(1,3)dioxol-5-yl-4-pyridin-2-yl-1H-imidazol-2-yl)benzamide] results in decreased expression of SSX2IP mRNA (PMID 27188386)
- [NOG protein co-treated with trichostatin A co-treated with dorsomorphin co-treated with 4-(5-benzo(1,3)dioxol-5-yl-4-pyridin-2-yl-1H-imidazol-2-yl)benzamide] results in decreased expression of ST6GALNAC5 mRNA (PMID 27188386)
- [NOG protein co-treated with trichostatin A co-treated with dorsomorphin co-treated with 4-(5-benzo(1,3)dioxol-5-yl-4-pyridin-2-yl-1H-imidazol-2-yl)benzamide] results in decreased expression of STAT5B mRNA (PMID 27188386)
- [NOG protein co-treated with trichostatin A co-treated with dorsomorphin co-treated with 4-(5-benzo(1,3)dioxol-5-yl-4-pyridin-2-yl-1H-imidazol-2-yl)benzamide] results in decreased expression of STC2 mRNA (PMID 27188386)
- [NOG protein co-treated with trichostatin A co-treated with dorsomorphin co-treated with 4-(5-benzo(1,3)dioxol-5-yl-4-pyridin-2-yl-1H-imidazol-2-yl)benzamide] results in decreased expression of STK32A mRNA (PMID 27188386)
- [NOG protein co-treated with trichostatin A co-treated with dorsomorphin co-treated with 4-(5-benzo(1,3)dioxol-5-yl-4-pyridin-2-yl-1H-imidazol-2-yl)benzamide] results in decreased expression of STK32C mRNA (PMID 27188386)
- [NOG protein co-treated with trichostatin A co-treated with dorsomorphin co-treated with 4-(5-benzo(1,3)dioxol-5-yl-4-pyridin-2-yl-1H-imidazol-2-yl)benzamide] results in decreased expression of STON1 mRNA (PMID 27188386)
- [NOG protein co-treated with trichostatin A co-treated with dorsomorphin co-treated with 4-(5-benzo(1,3)dioxol-5-yl-4-pyridin-2-yl-1H-imidazol-2-yl)benzamide] results in decreased expression of STON2 mRNA (PMID 27188386)
- [NOG protein co-treated with trichostatin A co-treated with dorsomorphin co-treated with 4-(5-benzo(1,3)dioxol-5-yl-4-pyridin-2-yl-1H-imidazol-2-yl)benzamide] results in decreased expression of STOX1 mRNA (PMID 27188386)
- [NOG protein co-treated with trichostatin A co-treated with dorsomorphin co-treated with 4-(5-benzo(1,3)dioxol-5-yl-4-pyridin-2-yl-1H-imidazol-2-yl)benzamide] results in decreased expression of STRIP2 mRNA (PMID 27188386)
- [NOG protein co-treated with trichostatin A co-treated with dorsomorphin co-treated with 4-(5-benzo(1,3)dioxol-5-yl-4-pyridin-2-yl-1H-imidazol-2-yl)benzamide] results in decreased expression of STYX mRNA (PMID 27188386)
- [NOG protein co-treated with trichostatin A co-treated with dorsomorphin co-treated with 4-(5-benzo(1,3)dioxol-5-yl-4-pyridin-2-yl-1H-imidazol-2-yl)benzamide] results in decreased expression of SUGP2 mRNA (PMID 27188386)
- [NOG protein co-treated with trichostatin A co-treated with dorsomorphin co-treated with 4-(5-benzo(1,3)dioxol-5-yl-4-pyridin-2-yl-1H-imidazol-2-yl)benzamide] results in decreased expression of SULF1 mRNA (PMID 27188386)
- [NOG protein co-treated with trichostatin A co-treated with dorsomorphin co-treated with 4-(5-benzo(1,3)dioxol-5-yl-4-pyridin-2-yl-1H-imidazol-2-yl)benzamide] results in decreased expression of SUMO3 mRNA (PMID 27188386)
- [NOG protein co-treated with trichostatin A co-treated with dorsomorphin co-treated with 4-(5-benzo(1,3)dioxol-5-yl-4-pyridin-2-yl-1H-imidazol-2-yl)benzamide] results in decreased expression of SUPT16H mRNA (PMID 27188386)
- [NOG protein co-treated with trichostatin A co-treated with dorsomorphin co-treated with 4-(5-benzo(1,3)dioxol-5-yl-4-pyridin-2-yl-1H-imidazol-2-yl)benzamide] results in decreased expression of SUSD6 mRNA (PMID 27188386)
- [NOG protein co-treated with trichostatin A co-treated with dorsomorphin co-treated with 4-(5-benzo(1,3)dioxol-5-yl-4-pyridin-2-yl-1H-imidazol-2-yl)benzamide] results in decreased expression of SV2A mRNA (PMID 27188386)
- [NOG protein co-treated with trichostatin A co-treated with dorsomorphin co-treated with 4-(5-benzo(1,3)dioxol-5-yl-4-pyridin-2-yl-1H-imidazol-2-yl)benzamide] results in decreased expression of SVIP mRNA (PMID 27188386)
- [NOG protein co-treated with trichostatin A co-treated with dorsomorphin co-treated with 4-(5-benzo(1,3)dioxol-5-yl-4-pyridin-2-yl-1H-imidazol-2-yl)benzamide] results in decreased expression of SYNCRIP mRNA (PMID 27188386)
- [NOG protein co-treated with trichostatin A co-treated with dorsomorphin co-treated with 4-(5-benzo(1,3)dioxol-5-yl-4-pyridin-2-yl-1H-imidazol-2-yl)benzamide] results in decreased expression of SYNE2 mRNA (PMID 27188386)
- [NOG protein co-treated with trichostatin A co-treated with dorsomorphin co-treated with 4-(5-benzo(1,3)dioxol-5-yl-4-pyridin-2-yl-1H-imidazol-2-yl)benzamide] results in decreased expression of SYT11 mRNA (PMID 27188386)
- [NOG protein co-treated with trichostatin A co-treated with dorsomorphin co-treated with 4-(5-benzo(1,3)dioxol-5-yl-4-pyridin-2-yl-1H-imidazol-2-yl)benzamide] results in decreased expression of SYT1 mRNA (PMID 27188386)
- [NOG protein co-treated with trichostatin A co-treated with dorsomorphin co-treated with 4-(5-benzo(1,3)dioxol-5-yl-4-pyridin-2-yl-1H-imidazol-2-yl)benzamide] results in decreased expression of SYTL2 mRNA (PMID 27188386)
- [NOG protein co-treated with trichostatin A co-treated with dorsomorphin co-treated with 4-(5-benzo(1,3)dioxol-5-yl-4-pyridin-2-yl-1H-imidazol-2-yl)benzamide] results in decreased expression of TAB2 mRNA (PMID 27188386)
- [NOG protein co-treated with trichostatin A co-treated with dorsomorphin co-treated with 4-(5-benzo(1,3)dioxol-5-yl-4-pyridin-2-yl-1H-imidazol-2-yl)benzamide] results in decreased expression of TADA1 mRNA (PMID 27188386)
- [NOG protein co-treated with trichostatin A co-treated with dorsomorphin co-treated with 4-(5-benzo(1,3)dioxol-5-yl-4-pyridin-2-yl-1H-imidazol-2-yl)benzamide] results in decreased expression of TAOK1 mRNA (PMID 27188386)
- [NOG protein co-treated with trichostatin A co-treated with dorsomorphin co-treated with 4-(5-benzo(1,3)dioxol-5-yl-4-pyridin-2-yl-1H-imidazol-2-yl)benzamide] results in decreased expression of TARDBP mRNA (PMID 27188386)
- [NOG protein co-treated with trichostatin A co-treated with dorsomorphin co-treated with 4-(5-benzo(1,3)dioxol-5-yl-4-pyridin-2-yl-1H-imidazol-2-yl)benzamide] results in decreased expression of TARS3 mRNA (PMID 27188386)
- [NOG protein co-treated with trichostatin A co-treated with dorsomorphin co-treated with 4-(5-benzo(1,3)dioxol-5-yl-4-pyridin-2-yl-1H-imidazol-2-yl)benzamide] results in decreased expression of TBC1D30 mRNA (PMID 27188386)
- [NOG protein co-treated with trichostatin A co-treated with dorsomorphin co-treated with 4-(5-benzo(1,3)dioxol-5-yl-4-pyridin-2-yl-1H-imidazol-2-yl)benzamide] results in decreased expression of TBC1D9 mRNA (PMID 27188386)
- [NOG protein co-treated with trichostatin A co-treated with dorsomorphin co-treated with 4-(5-benzo(1,3)dioxol-5-yl-4-pyridin-2-yl-1H-imidazol-2-yl)benzamide] results in decreased expression of TBL1X mRNA (PMID 27188386)
- [NOG protein co-treated with trichostatin A co-treated with dorsomorphin co-treated with 4-(5-benzo(1,3)dioxol-5-yl-4-pyridin-2-yl-1H-imidazol-2-yl)benzamide] results in decreased expression of TBL1XR1 mRNA (PMID 27188386)
- [NOG protein co-treated with trichostatin A co-treated with dorsomorphin co-treated with 4-(5-benzo(1,3)dioxol-5-yl-4-pyridin-2-yl-1H-imidazol-2-yl)benzamide] results in decreased expression of TCEAL7 mRNA (PMID 27188386)
- [NOG protein co-treated with trichostatin A co-treated with dorsomorphin co-treated with 4-(5-benzo(1,3)dioxol-5-yl-4-pyridin-2-yl-1H-imidazol-2-yl)benzamide] results in decreased expression of TCF3 mRNA (PMID 27188386)
- [NOG protein co-treated with trichostatin A co-treated with dorsomorphin co-treated with 4-(5-benzo(1,3)dioxol-5-yl-4-pyridin-2-yl-1H-imidazol-2-yl)benzamide] results in decreased expression of TCF4 mRNA (PMID 27188386)
- [NOG protein co-treated with trichostatin A co-treated with dorsomorphin co-treated with 4-(5-benzo(1,3)dioxol-5-yl-4-pyridin-2-yl-1H-imidazol-2-yl)benzamide] results in decreased expression of TCF7L2 mRNA (PMID 27188386)
- [NOG protein co-treated with trichostatin A co-treated with dorsomorphin co-treated with 4-(5-benzo(1,3)dioxol-5-yl-4-pyridin-2-yl-1H-imidazol-2-yl)benzamide] results in decreased expression of TCIM mRNA (PMID 27188386)
- [NOG protein co-treated with trichostatin A co-treated with dorsomorphin co-treated with 4-(5-benzo(1,3)dioxol-5-yl-4-pyridin-2-yl-1H-imidazol-2-yl)benzamide] results in decreased expression of TENT5A mRNA (PMID 27188386)
- [NOG protein co-treated with trichostatin A co-treated with dorsomorphin co-treated with 4-(5-benzo(1,3)dioxol-5-yl-4-pyridin-2-yl-1H-imidazol-2-yl)benzamide] results in decreased expression of TET2 mRNA (PMID 27188386)
- [NOG protein co-treated with trichostatin A co-treated with dorsomorphin co-treated with 4-(5-benzo(1,3)dioxol-5-yl-4-pyridin-2-yl-1H-imidazol-2-yl)benzamide] results in decreased expression of TFDP2 mRNA (PMID 27188386)
- [NOG protein co-treated with trichostatin A co-treated with dorsomorphin co-treated with 4-(5-benzo(1,3)dioxol-5-yl-4-pyridin-2-yl-1H-imidazol-2-yl)benzamide] results in decreased expression of TGIF1 mRNA (PMID 27188386)
- [NOG protein co-treated with trichostatin A co-treated with dorsomorphin co-treated with 4-(5-benzo(1,3)dioxol-5-yl-4-pyridin-2-yl-1H-imidazol-2-yl)benzamide] results in decreased expression of THAP1 mRNA (PMID 27188386)
- [NOG protein co-treated with trichostatin A co-treated with dorsomorphin co-treated with 4-(5-benzo(1,3)dioxol-5-yl-4-pyridin-2-yl-1H-imidazol-2-yl)benzamide] results in decreased expression of THAP2 mRNA (PMID 27188386)
- [NOG protein co-treated with trichostatin A co-treated with dorsomorphin co-treated with 4-(5-benzo(1,3)dioxol-5-yl-4-pyridin-2-yl-1H-imidazol-2-yl)benzamide] results in decreased expression of THAP9 mRNA (PMID 27188386)
- [NOG protein co-treated with trichostatin A co-treated with dorsomorphin co-treated with 4-(5-benzo(1,3)dioxol-5-yl-4-pyridin-2-yl-1H-imidazol-2-yl)benzamide] results in decreased expression of THNSL1 mRNA (PMID 27188386)
- [NOG protein co-treated with trichostatin A co-treated with dorsomorphin co-treated with 4-(5-benzo(1,3)dioxol-5-yl-4-pyridin-2-yl-1H-imidazol-2-yl)benzamide] results in decreased expression of THYN1 mRNA (PMID 27188386)
- [NOG protein co-treated with trichostatin A co-treated with dorsomorphin co-treated with 4-(5-benzo(1,3)dioxol-5-yl-4-pyridin-2-yl-1H-imidazol-2-yl)benzamide] results in decreased expression of TIA1 mRNA (PMID 27188386)
- [NOG protein co-treated with trichostatin A co-treated with dorsomorphin co-treated with 4-(5-benzo(1,3)dioxol-5-yl-4-pyridin-2-yl-1H-imidazol-2-yl)benzamide] results in decreased expression of TIGD1 mRNA (PMID 27188386)
- [NOG protein co-treated with trichostatin A co-treated with dorsomorphin co-treated with 4-(5-benzo(1,3)dioxol-5-yl-4-pyridin-2-yl-1H-imidazol-2-yl)benzamide] results in decreased expression of TIGD2 mRNA (PMID 27188386)
- [NOG protein co-treated with trichostatin A co-treated with dorsomorphin co-treated with 4-(5-benzo(1,3)dioxol-5-yl-4-pyridin-2-yl-1H-imidazol-2-yl)benzamide] results in decreased expression of TIMP3 mRNA (PMID 27188386)
- [NOG protein co-treated with trichostatin A co-treated with dorsomorphin co-treated with 4-(5-benzo(1,3)dioxol-5-yl-4-pyridin-2-yl-1H-imidazol-2-yl)benzamide] results in decreased expression of TJP3 mRNA (PMID 27188386)
- [NOG protein co-treated with trichostatin A co-treated with dorsomorphin co-treated with 4-(5-benzo(1,3)dioxol-5-yl-4-pyridin-2-yl-1H-imidazol-2-yl)benzamide] results in decreased expression of TK2 mRNA (PMID 27188386)
- [NOG protein co-treated with trichostatin A co-treated with dorsomorphin co-treated with 4-(5-benzo(1,3)dioxol-5-yl-4-pyridin-2-yl-1H-imidazol-2-yl)benzamide] results in decreased expression of TLE4 mRNA (PMID 27188386)
- [NOG protein co-treated with trichostatin A co-treated with dorsomorphin co-treated with 4-(5-benzo(1,3)dioxol-5-yl-4-pyridin-2-yl-1H-imidazol-2-yl)benzamide] results in decreased expression of TLK1 mRNA (PMID 27188386)
- [NOG protein co-treated with trichostatin A co-treated with dorsomorphin co-treated with 4-(5-benzo(1,3)dioxol-5-yl-4-pyridin-2-yl-1H-imidazol-2-yl)benzamide] results in decreased expression of TLK2 mRNA (PMID 27188386)
- [NOG protein co-treated with trichostatin A co-treated with dorsomorphin co-treated with 4-(5-benzo(1,3)dioxol-5-yl-4-pyridin-2-yl-1H-imidazol-2-yl)benzamide] results in decreased expression of TMEM158 mRNA (PMID 27188386)
- [NOG protein co-treated with trichostatin A co-treated with dorsomorphin co-treated with 4-(5-benzo(1,3)dioxol-5-yl-4-pyridin-2-yl-1H-imidazol-2-yl)benzamide] results in decreased expression of TMEM170B mRNA (PMID 27188386)
- [NOG protein co-treated with trichostatin A co-treated with dorsomorphin co-treated with 4-(5-benzo(1,3)dioxol-5-yl-4-pyridin-2-yl-1H-imidazol-2-yl)benzamide] results in decreased expression of TMEM178A mRNA (PMID 27188386)
- [NOG protein co-treated with trichostatin A co-treated with dorsomorphin co-treated with 4-(5-benzo(1,3)dioxol-5-yl-4-pyridin-2-yl-1H-imidazol-2-yl)benzamide] results in decreased expression of TMEM209 mRNA (PMID 27188386)
- [NOG protein co-treated with trichostatin A co-treated with dorsomorphin co-treated with 4-(5-benzo(1,3)dioxol-5-yl-4-pyridin-2-yl-1H-imidazol-2-yl)benzamide] results in decreased expression of TMEM237 mRNA (PMID 27188386)
- [NOG protein co-treated with trichostatin A co-treated with dorsomorphin co-treated with 4-(5-benzo(1,3)dioxol-5-yl-4-pyridin-2-yl-1H-imidazol-2-yl)benzamide] results in decreased expression of TMEM255A mRNA (PMID 27188386)
- [NOG protein co-treated with trichostatin A co-treated with dorsomorphin co-treated with 4-(5-benzo(1,3)dioxol-5-yl-4-pyridin-2-yl-1H-imidazol-2-yl)benzamide] results in decreased expression of TMEM35A mRNA (PMID 27188386)
- [NOG protein co-treated with trichostatin A co-treated with dorsomorphin co-treated with 4-(5-benzo(1,3)dioxol-5-yl-4-pyridin-2-yl-1H-imidazol-2-yl)benzamide] results in decreased expression of TMEM47 mRNA (PMID 27188386)
- [NOG protein co-treated with trichostatin A co-treated with dorsomorphin co-treated with 4-(5-benzo(1,3)dioxol-5-yl-4-pyridin-2-yl-1H-imidazol-2-yl)benzamide] results in decreased expression of TMEM74 mRNA (PMID 27188386)
- [NOG protein co-treated with trichostatin A co-treated with dorsomorphin co-treated with 4-(5-benzo(1,3)dioxol-5-yl-4-pyridin-2-yl-1H-imidazol-2-yl)benzamide] results in decreased expression of TMEM88 mRNA (PMID 27188386)
- [NOG protein co-treated with trichostatin A co-treated with dorsomorphin co-treated with 4-(5-benzo(1,3)dioxol-5-yl-4-pyridin-2-yl-1H-imidazol-2-yl)benzamide] results in decreased expression of TMEM98 mRNA (PMID 27188386)
- [NOG protein co-treated with trichostatin A co-treated with dorsomorphin co-treated with 4-(5-benzo(1,3)dioxol-5-yl-4-pyridin-2-yl-1H-imidazol-2-yl)benzamide] results in decreased expression of TMPO-AS1 mRNA (PMID 27188386)
- [NOG protein co-treated with trichostatin A co-treated with dorsomorphin co-treated with 4-(5-benzo(1,3)dioxol-5-yl-4-pyridin-2-yl-1H-imidazol-2-yl)benzamide] results in decreased expression of TMPO mRNA (PMID 27188386)
- [NOG protein co-treated with trichostatin A co-treated with dorsomorphin co-treated with 4-(5-benzo(1,3)dioxol-5-yl-4-pyridin-2-yl-1H-imidazol-2-yl)benzamide] results in decreased expression of TMSB15A mRNA (PMID 27188386)
- [NOG protein co-treated with trichostatin A co-treated with dorsomorphin co-treated with 4-(5-benzo(1,3)dioxol-5-yl-4-pyridin-2-yl-1H-imidazol-2-yl)benzamide] results in decreased expression of TMTC1 mRNA (PMID 27188386)
- [NOG protein co-treated with trichostatin A co-treated with dorsomorphin co-treated with 4-(5-benzo(1,3)dioxol-5-yl-4-pyridin-2-yl-1H-imidazol-2-yl)benzamide] results in decreased expression of TMTC2 mRNA (PMID 27188386)
- [NOG protein co-treated with trichostatin A co-treated with dorsomorphin co-treated with 4-(5-benzo(1,3)dioxol-5-yl-4-pyridin-2-yl-1H-imidazol-2-yl)benzamide] results in decreased expression of TMTC4 mRNA (PMID 27188386)
- [NOG protein co-treated with trichostatin A co-treated with dorsomorphin co-treated with 4-(5-benzo(1,3)dioxol-5-yl-4-pyridin-2-yl-1H-imidazol-2-yl)benzamide] results in decreased expression of TNNI3 mRNA (PMID 27188386)
- [NOG protein co-treated with trichostatin A co-treated with dorsomorphin co-treated with 4-(5-benzo(1,3)dioxol-5-yl-4-pyridin-2-yl-1H-imidazol-2-yl)benzamide] results in decreased expression of TNRC6C mRNA (PMID 27188386)
- [NOG protein co-treated with trichostatin A co-treated with dorsomorphin co-treated with 4-(5-benzo(1,3)dioxol-5-yl-4-pyridin-2-yl-1H-imidazol-2-yl)benzamide] results in decreased expression of TOP1 mRNA (PMID 27188386)
- [NOG protein co-treated with trichostatin A co-treated with dorsomorphin co-treated with 4-(5-benzo(1,3)dioxol-5-yl-4-pyridin-2-yl-1H-imidazol-2-yl)benzamide] results in decreased expression of TOX3 mRNA (PMID 27188386)
- [NOG protein co-treated with trichostatin A co-treated with dorsomorphin co-treated with 4-(5-benzo(1,3)dioxol-5-yl-4-pyridin-2-yl-1H-imidazol-2-yl)benzamide] results in decreased expression of TP53TG1 mRNA (PMID 27188386)
- [NOG protein co-treated with trichostatin A co-treated with dorsomorphin co-treated with 4-(5-benzo(1,3)dioxol-5-yl-4-pyridin-2-yl-1H-imidazol-2-yl)benzamide] results in decreased expression of TPBG mRNA (PMID 27188386)
- [NOG protein co-treated with trichostatin A co-treated with dorsomorphin co-treated with 4-(5-benzo(1,3)dioxol-5-yl-4-pyridin-2-yl-1H-imidazol-2-yl)benzamide] results in decreased expression of TPD52 mRNA (PMID 27188386)
- [NOG protein co-treated with trichostatin A co-treated with dorsomorphin co-treated with 4-(5-benzo(1,3)dioxol-5-yl-4-pyridin-2-yl-1H-imidazol-2-yl)benzamide] results in decreased expression of TPM1 mRNA (PMID 27188386)
- [NOG protein co-treated with trichostatin A co-treated with dorsomorphin co-treated with 4-(5-benzo(1,3)dioxol-5-yl-4-pyridin-2-yl-1H-imidazol-2-yl)benzamide] results in decreased expression of TPM4 mRNA (PMID 27188386)
- [NOG protein co-treated with trichostatin A co-treated with dorsomorphin co-treated with 4-(5-benzo(1,3)dioxol-5-yl-4-pyridin-2-yl-1H-imidazol-2-yl)benzamide] results in decreased expression of TPR mRNA (PMID 27188386)
- [NOG protein co-treated with trichostatin A co-treated with dorsomorphin co-treated with 4-(5-benzo(1,3)dioxol-5-yl-4-pyridin-2-yl-1H-imidazol-2-yl)benzamide] results in decreased expression of TPST2 mRNA (PMID 27188386)
- [NOG protein co-treated with trichostatin A co-treated with dorsomorphin co-treated with 4-(5-benzo(1,3)dioxol-5-yl-4-pyridin-2-yl-1H-imidazol-2-yl)benzamide] results in decreased expression of TRAF3IP2-AS1 mRNA (PMID 27188386)
- [NOG protein co-treated with trichostatin A co-treated with dorsomorphin co-treated with 4-(5-benzo(1,3)dioxol-5-yl-4-pyridin-2-yl-1H-imidazol-2-yl)benzamide] results in decreased expression of TRDMT1 mRNA (PMID 27188386)
- [NOG protein co-treated with trichostatin A co-treated with dorsomorphin co-treated with 4-(5-benzo(1,3)dioxol-5-yl-4-pyridin-2-yl-1H-imidazol-2-yl)benzamide] results in decreased expression of TRERF1 mRNA (PMID 27188386)
- [NOG protein co-treated with trichostatin A co-treated with dorsomorphin co-treated with 4-(5-benzo(1,3)dioxol-5-yl-4-pyridin-2-yl-1H-imidazol-2-yl)benzamide] results in decreased expression of TRIB1 mRNA (PMID 27188386)
- [NOG protein co-treated with trichostatin A co-treated with dorsomorphin co-treated with 4-(5-benzo(1,3)dioxol-5-yl-4-pyridin-2-yl-1H-imidazol-2-yl)benzamide] results in decreased expression of TRIM23 mRNA (PMID 27188386)
- [NOG protein co-treated with trichostatin A co-treated with dorsomorphin co-treated with 4-(5-benzo(1,3)dioxol-5-yl-4-pyridin-2-yl-1H-imidazol-2-yl)benzamide] results in decreased expression of TRIM36 mRNA (PMID 27188386)
- [NOG protein co-treated with trichostatin A co-treated with dorsomorphin co-treated with 4-(5-benzo(1,3)dioxol-5-yl-4-pyridin-2-yl-1H-imidazol-2-yl)benzamide] results in decreased expression of TRIM59 mRNA (PMID 27188386)
- [NOG protein co-treated with trichostatin A co-treated with dorsomorphin co-treated with 4-(5-benzo(1,3)dioxol-5-yl-4-pyridin-2-yl-1H-imidazol-2-yl)benzamide] results in decreased expression of TRMT1L mRNA (PMID 27188386)
- [NOG protein co-treated with trichostatin A co-treated with dorsomorphin co-treated with 4-(5-benzo(1,3)dioxol-5-yl-4-pyridin-2-yl-1H-imidazol-2-yl)benzamide] results in decreased expression of TRPC4 mRNA (PMID 27188386)
- [NOG protein co-treated with trichostatin A co-treated with dorsomorphin co-treated with 4-(5-benzo(1,3)dioxol-5-yl-4-pyridin-2-yl-1H-imidazol-2-yl)benzamide] results in decreased expression of TSC22D1 mRNA (PMID 27188386)
- [NOG protein co-treated with trichostatin A co-treated with dorsomorphin co-treated with 4-(5-benzo(1,3)dioxol-5-yl-4-pyridin-2-yl-1H-imidazol-2-yl)benzamide] results in decreased expression of TSHZ3 mRNA (PMID 27188386)
- [NOG protein co-treated with trichostatin A co-treated with dorsomorphin co-treated with 4-(5-benzo(1,3)dioxol-5-yl-4-pyridin-2-yl-1H-imidazol-2-yl)benzamide] results in decreased expression of TSPAN12 mRNA (PMID 27188386)
- [NOG protein co-treated with trichostatin A co-treated with dorsomorphin co-treated with 4-(5-benzo(1,3)dioxol-5-yl-4-pyridin-2-yl-1H-imidazol-2-yl)benzamide] results in decreased expression of TSPAN13 mRNA (PMID 27188386)
- [NOG protein co-treated with trichostatin A co-treated with dorsomorphin co-treated with 4-(5-benzo(1,3)dioxol-5-yl-4-pyridin-2-yl-1H-imidazol-2-yl)benzamide] results in decreased expression of TSPAN18 mRNA (PMID 27188386)
- [NOG protein co-treated with trichostatin A co-treated with dorsomorphin co-treated with 4-(5-benzo(1,3)dioxol-5-yl-4-pyridin-2-yl-1H-imidazol-2-yl)benzamide] results in decreased expression of TSPAN2 mRNA (PMID 27188386)
- [NOG protein co-treated with trichostatin A co-treated with dorsomorphin co-treated with 4-(5-benzo(1,3)dioxol-5-yl-4-pyridin-2-yl-1H-imidazol-2-yl)benzamide] results in decreased expression of TSPAN33 mRNA (PMID 27188386)
- [NOG protein co-treated with trichostatin A co-treated with dorsomorphin co-treated with 4-(5-benzo(1,3)dioxol-5-yl-4-pyridin-2-yl-1H-imidazol-2-yl)benzamide] results in decreased expression of TSPAN5 mRNA (PMID 27188386)
- [NOG protein co-treated with trichostatin A co-treated with dorsomorphin co-treated with 4-(5-benzo(1,3)dioxol-5-yl-4-pyridin-2-yl-1H-imidazol-2-yl)benzamide] results in decreased expression of TTBK2 mRNA (PMID 27188386)
- [NOG protein co-treated with trichostatin A co-treated with dorsomorphin co-treated with 4-(5-benzo(1,3)dioxol-5-yl-4-pyridin-2-yl-1H-imidazol-2-yl)benzamide] results in decreased expression of TTC28-AS1 mRNA (PMID 27188386)
- [NOG protein co-treated with trichostatin A co-treated with dorsomorphin co-treated with 4-(5-benzo(1,3)dioxol-5-yl-4-pyridin-2-yl-1H-imidazol-2-yl)benzamide] results in decreased expression of TTC32 mRNA (PMID 27188386)
- [NOG protein co-treated with trichostatin A co-treated with dorsomorphin co-treated with 4-(5-benzo(1,3)dioxol-5-yl-4-pyridin-2-yl-1H-imidazol-2-yl)benzamide] results in decreased expression of TTK mRNA (PMID 27188386)
- [NOG protein co-treated with trichostatin A co-treated with dorsomorphin co-treated with 4-(5-benzo(1,3)dioxol-5-yl-4-pyridin-2-yl-1H-imidazol-2-yl)benzamide] results in decreased expression of TTLL6 mRNA (PMID 27188386)
- [NOG protein co-treated with trichostatin A co-treated with dorsomorphin co-treated with 4-(5-benzo(1,3)dioxol-5-yl-4-pyridin-2-yl-1H-imidazol-2-yl)benzamide] results in decreased expression of TTYH1 mRNA (PMID 27188386)
- [NOG protein co-treated with trichostatin A co-treated with dorsomorphin co-treated with 4-(5-benzo(1,3)dioxol-5-yl-4-pyridin-2-yl-1H-imidazol-2-yl)benzamide] results in decreased expression of TUT4 mRNA (PMID 27188386)
